Target: ZNF462
Organism: Homo sapiens
Identifier: Q96JM2
Protein name: Zinc finger protein 462

Regulation collected from pathway and interaction resources:
1. ATM (Serine-protein kinase ATM) acts on ZNF462 [SPIKE; PMID 17525332]
2. AR (Androgen receptor) regulates transcription of ZNF462 [HTRIdb; PMID 20610535]
3. CTCF (Transcriptional repressor CTCF) represses transcription of ZNF462 [ORegAnno, PAZAR, DoRothEA confidence A; PMID 22951020]
4. ESR1 (Estrogen receptor) regulates transcription of ZNF462 [HTRIdb, PAZAR, ReMap, DoRothEA confidence B; PMID 18414489]
5. Binding partners, no direction known: EHMT2 [HINT, HuRI, IntAct; PMID 33961781, 32296183]

Intercellular roles and location: intracellular